Pathway figure: The polyketide pathway synthesizing Beta-diketones and alkan-2-ols
Paper: The Polyketide Components of Waxes and the Cer-cqu Gene Cluster Encoding a Novel Polyketide Synthase, the β-Diketone Synthase, DKS. Penny von Wettstein-Knowles. Plants (Basel). 2017 Sep;6(3):28. PMC5620584, F4

Caption: The polyketide pathway synthesizing β-diketones and alkan-2-ols. (Left, middle) KC/AS, either KCS, one of the β-ketoacyl-CoA synthases constructing carbon chains of the ubiquitous wax aliphatics in the endoplasmic reticulum or KAS, the β-ketoacyl-ACP synthase participating in fatty acid synthesis in plastids. CER-Q, a lipase/carboxyl transferase/thioesterase which is envisaged to hydrolyze the 3-oxo substrate (top, center) from ACP, CoA or lipid (). The 3-oxo substrate is then decarboxylated to form methylketones that are converted to alkan-2-ols (top right). Neither methylketones nor free alkan-2-ols occur in the wax, instead the latter are found as the alcohol moiety of esters (not shown). DKS/CER-C is the diketone synthase carrying out two extensions in barley giving a tetraketide intermediate (middle) presumably after activation of the 3-oxo substrate by CoA (★). KCR, β-ketoacyl-CoA reductase; HCD; hydroxyacyl-CoA dehydratase, ECR; enoyl-CoA reductase; “KCS”, condensing enzyme carrying out 5 or 6 extensions (5X, 6X) of the DKS synthesized tetraketides; C, carbon released by unknown mechanism. Numbering in direction of synthesis, except in boxes which give the IUPAC name requiring numbering in opposite direction of synthesis, of the three in vivo synthesized β-diketones []. Weight % of the β-diketones is given in . The homologs of CER-Q and DKS in wheat are named Diketone Metabolism-Hydrolase and Diketone Metabolism-PKS, DMH and DMP, respectively [].
